FGFR1c ligand binding and activation

Organism: Homo sapiens
Source: Reactome R-HSA-190373; GO: fibroblast growth factor receptor signaling pathway (GO:0008543)

This pathway depicts the binding of an experimentally-verified range of ligands to FGFR1c. While binding affinities may vary considerably within this set, the ligands listed have been established to bring about receptor activation at their reported physiological concentrations.
References, PMID: 16597617

Part of: FGFR1 ligand binding and activation

Steps, following the curated links (steps without a link are placed after those that make their inputs):

Reaction 1: KAL1 binds HS
Inputs: KAL (ANOS1) + HS
Outputs: KAL1:HS
Takes place in: extracellular region
KAL1 is an extracellular matrix-associated protein that modulates signaling by FGFR1c. Mutations in the KAL1 gene are associated with Kallmann syndrome, a genetic disorder characterized by olfactory bulb dysgenesis and hypogonadotrophic hypogonadism (Dode et al, 2003; Pitteloud et al, 2006; reviewed in Yu and Bouloux, 2010). KAL1 has been shown to interact with both FGFR1c and with heparan sulfate, with opposing effects on downstream signaling. Preformation of an FGFR1c:KAL1 complex inhibits the association of FGF ligand with the complex and subsequent receptor dimerization and in this way negatively regulates FGFR1c ligand-dependent signaling. In contrast, preformation of a KAL1:heparan sulfate complex promotes stable FGF ligand:receptor interaction thereby enhancing FGFR1c signal transduction (Hu et al, 2009; Hu et al, 2004; Soussi-Yanicostas et al, 1998).
Where:
  HS = heparan sulfate
  KAL1:HS = complex of KAL (ANOS1), HS
References, PMID: 15324302, 19696444, 20117945, 16764984, 12627230, 9730987

Reaction 2: FGFR1c binds to FGF
Inputs: 2 FGFR1c-binding FGFs [extracellular region] + HS [extracellular region] + 2 FGFR1-1 [plasma membrane]
Outputs: FGFR1c homodimer bound to FGF [plasma membrane]
Positive regulators: HS [extracellular region] | KAL1:HS [extracellular region] | FGF2:TGFBR3:GIPC1 [plasma membrane]
Negative regulators: FGFR1c:KAL1 [plasma membrane]
In this reaction, FGF receptor in the plasma membrane binds an associating extracellular ligand, a requisite step for subsequent activation. The resulting complex consists of dimerized receptor, two ligand molecules, and heparan sulfate. Also, TGFBR3 (beta-glycan) facilitates the binding of FGF2 with its receptor FGFR1 by binding with FGF2 itself and bringing more ligands into receptor proximity (Andres et al. 1992, Knelson et al. 2013).
Where:
  FGFR1c-binding FGFs = any of FGF1, FGF2(143-288), FGF4, FGF5-1, FGF6, FGF8-1, FGF9, FGF17-1, FGF20, GalNAc-T178-FGF23(25-251)
  GalNAc-T178-FGF23(25-251): with O-(N-acetylamino)galactosyl-L-threonine at 178
  FGFR1c homodimer bound to FGF = complex of 2 FGFR1c-binding FGFs, FGFR1c homodimer, HS
  FGFR1c homodimer = complex of 2 FGFR1-1
  FGFR1c:KAL1 = complex of KAL (ANOS1), FGFR1-1
  FGF2:TGFBR3:GIPC1 = complex of FGF2:TGFBR3, GIPC1
  FGF2:TGFBR3 = complex of FGF2(143-288), TGFBR3_mem
References, PMID: 15863029, 24216509, 16597617, 1556106
Follows, from another pathway: Expression of FGF2 (in POU5F1 (OCT4), SOX2, NANOG activate genes related to proliferation)
Followed by: step 3

Reaction 3: Autocatalytic phosphorylation of FGFR1c
Inputs: FGFR1c homodimer bound to FGF [plasma membrane] + 16 ATP [cytosol]
Outputs: 16 ADP [cytosol] + Activated FGFR1c homodimer [plasma membrane]
Enzyme or catalyst: FGFR1c homodimer bound to FGF [plasma membrane], protein tyrosine kinase activity (EC 2.7.10.2)
Studies have mapped 8 tyrosine residues in the cytoplasmic domain of FGFR1 that are important for signaling. Autophosphorylation of residues 653 and 654, located in the activation loop of the kinase, is necessary to maintain the receptor in the active state. Phosphorylation of other tyrosine residues by the intrinsic protein tyrosine kinase activity of the activated receptor creates binding sites on its cytoplasmic tail for membrane bound docking proteins to gather intracellular signaling mediators.
Where:
  Activated FGFR1c homodimer = complex of 2 FGFR1c-binding FGFs, HS, 2 p-8Y-FGFR1c
  p-8Y-FGFR1c: with O4'-phospho-L-tyrosine at 463, O4'-phospho-L-tyrosine at 583, O4'-phospho-L-tyrosine at 585, O4'-phospho-L-tyrosine at 653, O4'-phospho-L-tyrosine at 654, O4'-phospho-L-tyrosine at 730, O4'-phospho-L-tyrosine at 766, O4'-phospho-L-tyrosine at 776
References, PMID: 8622701, 1379698, 11294897, 16507368, 9139660
Leads on, in another pathway, to: Activated FGFR1 binds FRS3 (in FRS-mediated FGFR1 signaling); Activated FGFR1 binds FLRT1,2,3 (in Downstream signaling of activated FGFR1); Activated FGFR1 binds PLCG1 (in Phospholipase C-mediated cascade: FGFR1); Activated FGFR1 binds FRS2 (in FRS-mediated FGFR1 signaling); Activated FGFR1 binds SHC1 (in SHC-mediated cascade:FGFR1)

Participating genes (14): ANOS1, FGF1, FGF17, FGF2, FGF20, FGF23, FGF4, FGF5, FGF6, FGF8, FGF9, FGFR1, GIPC1, TGFBR3